6-methyl-3-hydroxy-octanoyl-ACP (cpd11501) in ModelSEED biochemistry

formula C20H37N2O9PRS, charge -1, mass 513.0

Formed in:
- NADPH + H+ + 6-methyl-3-oxo-octanoyl-ACP <=> NADP + 6-methyl-3-hydroxy-octanoyl-ACP (rxn05364, EC 1.1.1.0)
Consumed in:
- 6-methyl-3-hydroxy-octanoyl-ACP <=> H2O + 6-methyl-trans-oct-2-enoyl-ACP (rxn05365, EC 4.2.1.0)